Reaction: H(+) + hypotaurine + O2 + NADPH = taurine + NADP(+) + H2O
Mass and charge balanced.
Compounds:
- H(+) (MNXM1; mnx:PROTON), H, charge 1, SMILES [H+]
- hypotaurine (MNXM726; chebi:57853), C2H7NO2S, charge 0, SMILES [NH3+]CCS(=O)[O-]
- O2 (MNXM735438; chebi:15379), O2, charge 0, SMILES O=O
- NADPH (MNXM738702; chebi:57783), C21H26N7O17P3, charge -4, SMILES NC(=O)C1=CN([C@@H]2O[C@H](COP(=O)([O-])OP(=O)([O-])OC[C@H]3O[C@@H](N4C=NC5=C4N=CN=C5N)[C@H](OP(=O)([O-])[O-])[C@@H]3O)[C@@H](O)[C@H]2O)C=CC1
- taurine (MNXM282; chebi:507393), C2H7NO3S, charge 0, SMILES [NH3+]CCS(=O)(=O)[O-]
- NADP(+) (MNXM5; chebi:58349), C21H25N7O17P3, charge -3, SMILES NC(=O)C1=CC=C[N+]([C@@H]2O[C@H](COP(=O)([O-])OP(=O)([O-])OC[C@H]3O[C@@H](N4C=NC5=C4N=CN=C5N)[C@H](OP(=O)([O-])[O-])[C@@H]3O)[C@@H](O)[C@H]2O)=C1
- H2O (WATER; mnx:WATER), H2O, charge 0, SMILES [H]O[H]

The same reaction in each source database:
- KEGG: Hypotaurine + NADPH + H+ + Oxygen <=> Taurine + NADP+ + H2O
- MetaCyc: hypotaurine + dioxygen + NADPH + H+ => taurine + NADP+ + H2O
- Rhea: hypotaurine + NADPH + O2 + H(+) = taurine + NADP(+) + H2O

Names: flavin-containing monooxygenase
EC numbers: 1.14.13.8 (flavin-containing monooxygenase); 1.8.1.-
Source identifiers: KEGG R12959, MetaCyc HYPOTAURINE-DEHYDROGENASE-RXN, Rhea 69819
MetaNetX MNXR195610
